# Adipor1, adiponectin receptor 1 (Mus musculus)

Lipid-related gene in the LIPID MAPS Proteome Database (LMP001036). Gene ID 72674. UniProt Q53YY4.

Synonyms: 2810031L11Rik; ACDCR1; CGI-45; Paqr1
Map Location: 1 E4 1
GO function: adiponectin binding (IPI); hormone binding (IBA); identical protein binding (IDA); protein heterodimerization activity (IPI); receptor activity (IDA)
GO process: adiponectin-activated signaling pathway (IDA); fatty acid oxidation (IEA); leptin-mediated signaling pathway (IEA); negative regulation of cell growth (IEA); positive regulation of insulin receptor signaling pathway (IEA); positive regulation of JAK-STAT cascade (IEA)
GO component: integral component of membrane (IEA); plasma membrane (IDA)
Domains: AdipoR/Haemolysin-III-related